EC 3.4.17.8: muramoylpentapeptide carboxypeptidase (BRENDA) (part 1 of 2)
Reaction: cleavage of the bond UDP-N-acetylmuramoyl-L-alanyl-D-gamma-glutamyl-6-carboxy-L-lysyl-D-alanyl-/-D-alanine
Class: Hydrolases > Acting on peptide bonds (peptidases) > Metallocarboxypeptidases
Synonyms: carboxypeptidase D-alanyl-D-alanine, carboxypeptidase I, carboxypeptidase, muramoylpentapeptide, D-alanine carboxypeptidase, D-alanine carboxypeptidase I, D-alanine-D-alanine-carboxypeptidase, D-alanyl-D-alanine carboxypeptidase, D-alanyl-D-alanine peptidase, DacC, DD-Carboxypeptidase, DD-peptidase, EC 3.4.12.6, Metallo DD-peptidase, PBP 5, PBP5, PdcA, penicillin binding protein 5, penicillin-binding protein 5, UDP-N-acetylmuramoyl-tetrapeptidyl-D-alanine alanine-hydrolase, VanX, VanXYc, VanY, Zn DD-peptidase
MetaCyc pathways: peptidoglycan biosynthesis V (beta-lactam resistance)

Protein in Streptomyces albus: G [Joris 1983, Dideberg 1982, DeCoen 1981, Kelly 1995, Labischinski 1984, Ghuysen 1970, Leyh-Bouille 1970, Nieto 1973]; studied in [Dideberg 1980]
Natural substrates and products in Streptomyces albus: UDP-N-acetylmuramoyl-L-alanyl-D-gamma-glutamyl-6-carboxy-L-lysyl-D-alanyl-D-alanine + H2O -> ? [Ghuysen 1970]
Substrates and products in Streptomyces albus: Nalpha,Nepsilon-diacetyl-L-Lys-D-Ala-D-Ala + H2O -> Nalpha,Nepsilon-diacetyl-L-Lys-D-Ala + D-Ala [Joris 1983, DeCoen 1981, Kelly 1995, Ghuysen 1970, Nieto 1973]; penicillin + H2O -> a carboxylate + 6-aminopenicillanate (very slow hydrolysis) [Joris 1983]; UDP-N-acetylmuramyl-L-Ala-gamma-D-Glu-L-mesodiaminopimelyl-D-Ala-D-Ala + H2O -> UDP-N-acetylmuramyl-L-Ala-gamma-D-Glu-L-mesodiaminopimelyl-D-Ala + D-Ala [Ghuysen 1970]; acetyl-Gly-D-Ala-D-Ala + H2O -> acetyl-Gly-D-Ala + D-Ala [Nieto 1973]; acetyl-L-Ala-D-Ala-D-Ala + H2O -> acetyl-L-Ala-D-Ala + D-Ala [Nieto 1973]; diacetyl-L-diaminobutyryl-D-Ala-D-Ala + H2O -> diacetyl-L-diaminobutyryl-D-Ala + D-Ala [Nieto 1973]
Metals and ions in Streptomyces albus: Ca2+ (activation) [Ghuysen 1970]; Mg2+ (activation) [Ghuysen 1970]
Inhibitors (-) in Streptomyces albus: Acetyl-D-Ala-D-Glu [Joris 1983, Nieto 1973]; p-Iodo-7-beta-phenyl-acetylaminocephalosporamic acid [Joris 1983]; diacetyl-L-Lys-D-Ala-L-Ala [DeCoen 1981]; diacetyl-L-Lys-l-Ala-D-Ala [DeCoen 1981]; D-Ala-D-Glu [Kelly 1995]; EDTA [Ghuysen 1970]; Ristocetin [Leyh-Bouille 1970]; Vancomycin [Leyh-Bouille 1970]; acetyl-Gly-D-Ala-D-Glu [Nieto 1973]; alpha,epsilon-disuccinyl-L-Lys-D-Ala-D-Glu [Nieto 1973]; succinyl-D-Ala-D-cycloserine [Nieto 1973]
KM in Streptomyces albus: 0.33 mM for Nalpha,Nepsilon-Diacetyl-L-Lys-D-Ala-D-Ala [Ghuysen 1970, Nieto 1973]; 0.4 mM for UDP-N-acetylmuramoyl-L-Ala-gamma-D-Glu-L-mesodiaminopimelyl-D-Ala-D-Ala [Ghuysen 1970]; 0.6 mM for diacetyl-L-diaminobutyryl-D-Ala-D-Ala [Nieto 1973]; 1.1 mM for acetyl-Gly-D-Ala-D-Ala [Nieto 1973]; 3.3 mM for acetyl-L-Ala-D-Ala-D-Ala [Nieto 1973]
Specific activity in Streptomyces albus: 400 µmol/min/mg [Ghuysen 1970]
Localisation in Streptomyces albus: extracellular [Joris 1983, Dideberg 1982, DeCoen 1981, Kelly 1995, Labischinski 1984, Dideberg 1980, Ghuysen 1970, Leyh-Bouille 1970, Nieto 1973]
Source tissue in Streptomyces albus: culture filtrate [Joris 1983, Dideberg 1982, DeCoen 1981, Kelly 1995, Labischinski 1984, Dideberg 1980, Ghuysen 1970, Leyh-Bouille 1970, Nieto 1973]
Molecular weight in Streptomyces albus: 22080 Da (amino acid sequence) [Joris 1983]; 17000 Da (small-angle X-ray scattering) [Labischinski 1984]
pH optimum in Streptomyces albus: 7.5-9 [Ghuysen 1970]
Organism in Streptomyces albus: G [Dideberg 1980]

Protein in Escherichia coli: gene pbp5 [Josephine 2006]; studied in [Zhang 2007, Varma 2007]; gene dacA [Priyadarshini 2007]
Reaction and mechanism in Escherichia coli: cleavage of the bond UDP-N-acetylmuramoyl-L-alanyl-D-gamma-glutamyl-6-carboxy-L-lysyl-D-alanyl-/-D-alanine (catalytic mechanism involving active site residues Lys47 and Lys213, Lys47 exists in the free-base form for catalysis, Lys213 serves as an electrostatic anchor for the substrate) [Zhang 2007]
Natural substrates and products in Escherichia coli: PBP5 performs a DD-carboxypeptidase reaction on the bacterial peptidoglycan, the major constituent of the cell wall [Zhang 2007]; the enzyme is involved in cell wall formation, overview [Varma 2007]
Substrates and products in Escherichia coli: diacetyl-L-Lys-D-Ala-D-Ala + H2O -> diacetyl-L-Lys-D-Ala + D-Ala [Zhang 2007]; muramoylpentapeptide + H2O -> muramoyltetrapeptide + D-Ala [Priyadarshini 2007]
Inhibitors (-) in Escherichia coli: (5R,6R)-6-[(7-ammonio-7-carboxylatoheptanoyl)amino]-3,3-dimethyl-7-oxo-4-thia-1-azabicyclo[3.2.0]heptane-2-carboxylate [Josephine 2006]; 6-beta(D-alpha-aminopimelyl)-aminopenicillanic acid [Josephine 2006]; 6-beta(N-acetyl-L-alanyl-gamma-D-glutamyl-L-alanyl)-aminopenicillanic acid [Josephine 2006]; 7-beta(D-alpha-aminopimelyl)-aminocephalosporanic acid [Josephine 2006]; benzylpenicillin [Josephine 2006]; cephalothin [Josephine 2006]; synthesis and inhibitory potency of beta-lactam derivatives, overview [Josephine 2006]
KM in Escherichia coli: kinetics of wild-type and mutant enzymes [Zhang 2007]
Variants in Escherichia coli: C115S (site-directed mutagenesis, truncated mutant of PBP5, pH-dependency, kinetics, and activity compared to the wild-type enzyme) [Zhang 2007]; K213C/C115S (site-directed mutagenesis, truncated double mutant of PBP5, pH-dependency, kinetics, and activity compared to the wild-type enzyme) [Zhang 2007]; K47C/C115S (site-directed mutagenesis, truncated double mutant of PBP5, pH-dependency, kinetics, and activity compared to the wild-type enzyme) [Zhang 2007]; exchange of active site residues Lys47 and Lys213 for gamma-thialysine, pH-dependency, kinetics, and activity compared to the wild-type enzyme [Zhang 2007]; construction of a PBP5-deletion mutant which shows high levels of muramoylpentapeptide, an additional mutation of amiC, encoding muramyl-L-alanine amidase C, leads to long chains of unseparated cells to a higher percentage than with an amiC mutation alone, twisted cell chains appear only when the PBP 5 gene, dacA, is deleted in concert with mutations of amiA and amiC, overview [Priyadarshini 2007]; construction of mutant strains lacking PBP5, strain AV-21-10, or PBP5 and PBP7, strain AV23-1, inhibition of FtsZ and MreB simultaneously in strain AV 23-1results in cells balloon outward but retain conspicuous rod-shaped extensions at sites representing the original poles, phenotypes, overview [Varma 2007]
pH optimum in Escherichia coli: 8.5 (assay at) [Josephine 2006]; 9.5-10.5 [Zhang 2007]
pH range in Escherichia coli: pH profile, wild-type and mutant enzymes [Zhang 2007]
Temperature optimum in Escherichia coli: 37 °C (assay at) [Josephine 2006]; 30 °C (assay at) [Zhang 2007]
Cloning in Escherichia coli: gene pbp5, expression of wild-type and mutant enzymes in strain BL21(DE3) [Zhang 2007]
Purification in Escherichia coli: recombinant wild-type and mutant enzymes from strain BL21(DE3) by ion exchange chromatography, gel filtration, and ultrafiltration [Zhang 2007]
Names used in Escherichia coli: DD-peptidase [Josephine 2006]; PBP5 [Josephine 2006, Zhang 2007]; penicillin-binding protein 5 [Josephine 2006, Zhang 2007]; DD-Carboxypeptidase [Priyadarshini 2007]; PBP 5 [Priyadarshini 2007]

Protein in Streptomyces sp.: R61 [Kelly 1995]; studied in [Adediran 2006]
Reaction and mechanism in Streptomyces sp.: cleavage of the bond UDP-N-acetylmuramoyl-L-alanyl-D-gamma-glutamyl-6-carboxy-L-lysyl-D-alanyl-/-D-alanine (catalytic mechanism and transition state intermediates) [Adediran 2006]
Substrates and products in Streptomyces sp.: Nalpha,Nepsilon-diacetyl-L-Lys-D-Ala-D-Ala + H2O -> Nalpha,Nepsilon-diacetyl-L-Lys-D-Ala + D-Ala [Kelly 1995]; 2-[(ammonioacetyl)amino]-3-[[3-([2-[(1-carboxylatoethyl)amino]-1-methyl-2-oxoethyl]amino)-3-oxopropyl]sulfanyl]propanoate + H2O -> ? [Adediran 2006]; 2-[(ammonioacetyl)amino]-3-[[3-([2-[(1-carboxylatoethyl)sulfanyl]-1-methyl-2-oxoethyl]amino)-3-oxopropyl]sulfanyl]propanoate + H2O -> ? [Adediran 2006]; 2-[(ammonioacetyl)amino]-7-([2-[(1-carboxylatoethyl)amino]-1-methyl-2-oxoethyl]amino)-7-oxoheptanoate + H2O -> ? [Adediran 2006]; 2-[[N-(phenylacetyl)alanyl]sulfanyl]propanoic acid + H2O -> ? [Adediran 2006]; 3-[[N-(phenylacetyl)alanyl]oxy]benzoic acid + H2O -> ? [Adediran 2006]; 3-[[N-(phenylacetyl)glycyl]oxy]benzoic acid + H2O -> ? [Adediran 2006]; substrate specificity, overview [Adediran 2006]; N,N'-diacetyl-L-lysyl-D-alanyl-D-alanine + H2O -> N,N'-diacetyl-L-lysyl-D-alanine + D-alanine [Adediran 2006]
Activators (+) in Streptomyces sp.: no activation by D-lactate or D-phenyllactate [Adediran 2006]
Inhibitors (-) in Streptomyces sp.: D-alpha-phenylpropionate [Adediran 2006]; D-hexahydromandelate [Adediran 2006]; D-lactate [Adediran 2006]; D-mandelate [Adediran 2006]; D-phenyllactate [Adediran 2006]; glycolyl-L-Phe [Adediran 2006]
Ki in Streptomyces sp.: inhibition kinetics [Adediran 2006]; 7 mM for D-hexahydromandelate (pH 7.5, 25°C) [Adediran 2006]; 11.6 mM for D-mandelate (pH 7.5, 25°C) [Adediran 2006]; 15.5 mM for D-alpha-phenylpropionate (pH 7.5, 25°C) [Adediran 2006]; 17.8 mM for D-phenyllactate (pH 7.5, 25°C) [Adediran 2006]; 19.3 mM for glycolyl-L-Phe (pH 7.5, 25°C) [Adediran 2006]
pH optimum in Streptomyces sp.: 7.5 (assay at) [Adediran 2006]
Temperature optimum in Streptomyces sp.: 25 °C (assay at) [Adediran 2006]
Names used in Streptomyces sp.: DD-peptidase [Adediran 2006]

Protein in Priestia megaterium: KM [Diaz-Maurino 1974]
Natural substrates and products in Priestia megaterium: UDP-N-acetylmuramoyl-L-alanyl-D-gamma-glutamyl-6-carboxy-L-lysyl-D-alanyl-D-alanine + H2O -> ? [Diaz-Maurino 1974]
Substrates and products in Priestia megaterium: influence of residue preceeding C-terminal D-Ala-D-Ala on rate of hydrolysis [Diaz-Maurino 1974]; Nalpha, Nepsilon-diacetyl L-Lys-D-Ala-Gly + H2O -> Nalpha,Nepsilon-diacetyl-L-Lys-D-Ala + Gly [Diaz-Maurino 1974]; Nalpha,Nepsilon-diacetyl-L-Lys-D-Ala-D-Ala + H2O -> Nalpha,Nepsilon-diacetyl-L-Lys-D-Ala + D-Ala [Diaz-Maurino 1974]; UDP-N-acetylmuramyl-L-Ala-gamma-D-Glu-L-mesodiaminopimelyl-D-Ala-D-Ala + H2O -> UDP-N-acetylmuramyl-L-Ala-gamma-D-Glu-L-mesodiaminopimelyl-D-Ala + D-Ala [Diaz-Maurino 1974]
Metals and ions in Priestia megaterium: Ca2+ (activation) [Diaz-Maurino 1974]; Co2+ (activation) [Diaz-Maurino 1974]; Mg2+ (activation) [Diaz-Maurino 1974]; Mn2+ (activation) [Diaz-Maurino 1974]; Zn2+ (activation) [Diaz-Maurino 1974]
Inhibitors (-) in Priestia megaterium: acetyl-Gly3-D-Ala-D-Asp [Diaz-Maurino 1974]; carbenicillin [Diaz-Maurino 1974]; Cu2+ [Diaz-Maurino 1974]; Hg2+ [Diaz-Maurino 1974]; Methicillin [Diaz-Maurino 1974]; penicillin G [Diaz-Maurino 1974]
KM in Priestia megaterium: 0.33 mM for Nalpha,Nepsilon-Diacetyl-L-Lys-D-Ala-D-Ala [Diaz-Maurino 1974]; 0.4 mM for UDP-N-acetylmuramoyl-L-Ala-gamma-D-Glu-L-mesodiaminopimelyl-D-Ala-D-Ala [Diaz-Maurino 1974]
Source tissue in Priestia megaterium: culture filtrate [Diaz-Maurino 1974]
pH optimum in Priestia megaterium: 5.2 [Diaz-Maurino 1974]
Thermal stability in Priestia megaterium: 35 °C (up to) [Diaz-Maurino 1974]
Storage in Priestia megaterium: -20°C, membrane preparation, pH 7.8 or 5.0, 1 year [Diaz-Maurino 1974]

Protein in Enterococcus faecium: gene pbp5 [Leimanis 2006]; studied in [Cremniter 2006]; A0A075Q0W3 [Montealegre 2017, Belhaj 2016]
Natural substrates and products in Enterococcus faecium: activation of the L,D-transpeptidation pathway can also release inhibition of transglycosylation, leading to cross-resistance to glycopeptides and beta-lactams following extensive hydrolysis of D-Ala5 from the cytoplasmic precursor UDP-MurNAc-pentapeptide by a D,D-carboxypeptidase, mechanism of glycopeptide resistance, overview [Cremniter 2006]; UDP-MurNAc-pentapeptide + H2O -> UDP-MurNAc-tetrapeptide + D-Ala (i.e. UDP-acetylmuramic acid-L-Ala-D-iGlu-L-Lys-D-Ala-D-Ala) [Cremniter 2006]
Substrates and products in Enterococcus faecium: L-Ala-D-gamma-Glu-L-Lys-D-Ala-D-Ala + H2O -> L-Ala-D-gamma-Glu-L-Lys-D-Ala + D-Ala (D,D-carboxypeptidase activity of penicillin-binding proteins) [Cremniter 2006]; UDP-MurNAc-pentapeptide + H2O -> UDP-MurNAc-tetrapeptide + D-Ala (i.e. UDP-N-acetylmuramic acid-L-Ala-D-iGlu-L-Lys-D-Ala-D-Ala) [Cremniter 2006]
Inhibitors (-) in Enterococcus faecium: ampicillin (inhibits the D,D-carboxypeptidase activity of penicillin-binding proteins) [Cremniter 2006]
Specific activity in Enterococcus faecium: 0.0076 µmol/min/mg (mutant D344S) [Cremniter 2006]
Expression in Enterococcus faecium: PBP5 mRNA and protein levels are increased in subclade A1 and A2 ampicillin-resistant strains compared to those in clade B and subclade A2 ampicillin-susceptible strains. There is evidence of major clade-associated rearrangements in the region upstream of PBP5, including large DNA fragment insertions, deletions, and single nucleotide polymorphisms, that may be associated with the differential regulation of PBP5 levels between the Enterococcus faecium clades [Montealegre 2017]
Variants in Enterococcus faecium: D344S (the mutant shows highly reduced activity compared to the wild-type) [Cremniter 2006]; construction of spontaneous mutants M512, M9, and G9 from mutant D344S with reduced enzyme activity, but less as for the parental mutant D344S, overview [Cremniter 2006]
Cloning in Enterococcus faecium: gene pbp5, complementation of a PBP5-deficient Enterococcus hirae strain SL1 and a PBP3-deficient Enterococcus hirae strain SL2 [Leimanis 2006]
Application in Enterococcus faecium: medicine (PBP5 mRNA and protein levels are increased in subclade A1 and A2 ampicillin-resistant strains compared to those in clade B and subclade A2 ampicillin-susceptible strains. There is evidence of major clade-associated rearrangements in the region upstream of PBP5, including large DNA fragment insertions, deletions, and single nucleotide polymorphisms, that may be associated with the differential regulation of PBP5 levels between the Enterococcus faecium clades) [Montealegre 2017]; medicine (comparison of 82 ampicillin-resistant Enterococcus faecium isolates from clinical infections. Sequence data reveal the existence of 19 different PLP5 alleles with a difference in 16 amino acid positions spanning from residue 414 to 632. Each allele presents at least five amino acid substitutions (His470/Gln, Asn496/Lys, Ala499/Thr, Glu525/Asp, and Glu629/Val). No correlation between amino acid sequence polymorphism of PBP5 and levels of ampicillin resistance is detected. The levels of PLP5 mRNA expression varies between strains and does not always correlate with levels of ampicillin resistance in clinical isolates) [Belhaj 2016]
Names used in Enterococcus faecium: PBP5 [Leimanis 2006]; penicillin-binding protein 5 [Leimanis 2006]

Protein in Pseudomonas aeruginosa: dacC (G3XD74) [Smith 2013]
Substrates and products in Pseudomonas aeruginosa: methyl N-acetylmuramate-L-Ala-gamma-D-Glu-meso-diaminopimelate-D-Ala-D-Ala + H2O -> methyl N-acetylmuramate-L-Ala-gamma-D-Glu-meso-diaminopimelate-D-Ala + D-Ala [Smith 2013]; enzyme displays both D,D-carboxypeptidase and expanded-spectrum beta-lactamase activities [Smith 2013]; Nalpha,Nepsilon-diacetyl-L-Lys-D-Ala-D-Ala + H2O -> Nalpha,Nepsilon-diacetyl-L-Lys-D-Ala + D-Ala [Smith 2013]
KM in Pseudomonas aeruginosa: 6.1 mM for methyl N-acetylmuramate-L-Ala-gamma-D-Glu-meso-diaminopimelate-D-Ala-D-Ala (pH not specified in the publication, temperature not specified in the publication) [Smith 2013]; 8.7 mM for Nalpha,Nepsilon-Diacetyl-L-Lys-D-Ala-D-Ala (pH not specified in the publication, temperature not specified in the publication) [Smith 2013]
kcat in Pseudomonas aeruginosa: 0.31 s-1 for methyl N-acetylmuramate-L-Ala-gamma-D-Glu-meso-diaminopimelate-D-Ala-D-Ala (pH not specified in the publication, temperature not specified in the publication) [Smith 2013]; 0.59 s-1 for Nalpha,Nepsilon-Diacetyl-L-Lys-D-Ala-D-Ala (pH not specified in the publication, temperature not specified in the publication) [Smith 2013]
kcat/KM in Pseudomonas aeruginosa: 0.055 mM-1 s-1 for methyl N-acetylmuramate-L-Ala-gamma-D-Glu-meso-diaminopimelate-D-Ala-D-Ala (pH not specified in the publication, temperature not specified in the publication) [Smith 2013]; 0.065 mM-1 s-1 for Nalpha,Nepsilon-Diacetyl-L-Lys-D-Ala-D-Ala (pH not specified in the publication, temperature not specified in the publication) [Smith 2013]
Variants in Pseudomonas aeruginosa: expression of recombinant protein as soluble version by deletion of its C-terminal membrane anchor. Under in vitro conditions, the soluble enzyme demonstrates both D,D-carboxypeptidase and expanded-spectrum beta-lactamase activities [Smith 2013]
Crystal structure in Pseudomonas aeruginosa: crystal structure of recombinant protein, with deletion off the C-terminal anchor, at a 2.05 A resolution. Structure contains a shortened loop spanning residues 74 to 78 near the active site and two active-site residues, Ser101 and Lys203. An active-site flexibility may explain its carbapenemase activity [Smith 2013]
Cloning in Pseudomonas aeruginosa: expression in Escherichia coli [Smith 2013]
Names used in Pseudomonas aeruginosa: DacC [Smith 2013]

Protein in Bacillus subtilis: studied in [Umbreit 1973]
Natural substrates and products in Bacillus subtilis: UDP-N-acetylmuramoyl-L-alanyl-D-gamma-glutamyl-6-carboxy-L-lysyl-D-alanyl-D-alanine + H2O -> ? [Umbreit 1973]
Substrates and products in Bacillus subtilis: UDP-N-acetylmuramyl-L-Ala-gamma-D-Glu-L-mesodiaminopimelyl-D-Ala-D-Ala + H2O -> UDP-N-acetylmuramyl-L-Ala-gamma-D-Glu-L-mesodiaminopimelyl-D-Ala + D-Ala [Umbreit 1973]
Metals and ions in Bacillus subtilis: Co2+ (activation) [Umbreit 1973]; Zn2+ (activation) [Umbreit 1973]
Inhibitors (-) in Bacillus subtilis: 5,5'-dithiobis(2-nitrobenzoate) [Umbreit 1973]; iodoacetic acid [Umbreit 1973]; p-chloromercuribenzene sulfonic acid [Umbreit 1973]
KM in Bacillus subtilis: 0.4 mM for UDP-N-acetylmuramoyl-L-Ala-gamma-D-Glu-L-mesodiaminopimelyl-D-Ala-D-Ala [Umbreit 1973]
Localisation in Bacillus subtilis: membrane [Umbreit 1973]
Source tissue in Bacillus subtilis: culture filtrate [Umbreit 1973]
Molecular weight in Bacillus subtilis: 50000 Da (gel filtration in presence of guanidine-HCl) [Umbreit 1973]
pH optimum in Bacillus subtilis: 5.5 [Umbreit 1973]

Protein in Enterococcus gallinarum: bifunctional enzyme with activities of EC 3.4.17.8 and 3.4.13.22 [Podmore 2002]
Substrates and products in Enterococcus gallinarum: no substrate: UDP-N-acetylmuramoyl-L-alanyl-D-gamma-glutamyl-L-lysyl-D-alanyl-D-serine [Podmore 2002]; UDP-N-acetylmuramoyl-L-alanyl-D-gamma-glutamyl-L-lysyl-D-alanyl-D-alanine + H2O -> UDP-N-acetylmuramoyl-L-alanyl-D-gamma-glutamyl-L-lysyl-D-alanine + D-alanine [Podmore 2002]
Inhibitors (-) in Enterococcus gallinarum: D-Ala-D-Ser (30% inhibition) [Podmore 2002]; UDP-N-acetylmuramoyl-L-alanyl-D-gamma-glutamyl-L-lysyl-D-alanyl-D-serine (30% inhibition) [Podmore 2002]
KM in Enterococcus gallinarum: 1.5 mM for UDP-N-acetylmuramoyl-L-alanyl-D-gamma-glutamyl-L-lysyl-D-alanyl-D-alanine (mutant D59S, pH 7.5, 37°C) [Podmore 2002]; 18.8 mM for UDP-N-acetylmuramoyl-L-alanyl-D-gamma-glutamyl-L-lysyl-D-alanyl-D-alanine (wild-type, pH 7.5, 37°C) [Podmore 2002]
kcat in Enterococcus gallinarum: 6.2 s-1 for UDP-N-acetylmuramoyl-L-alanyl-D-gamma-glutamyl-L-lysyl-D-alanyl-D-alanine (wild-type, pH 7.5, 37°C) [Podmore 2002]; 23 s-1 for UDP-N-acetylmuramoyl-L-alanyl-D-gamma-glutamyl-L-lysyl-D-alanyl-D-alanine (mutant D59S, pH 7.5, 37°C) [Podmore 2002]
Variants in Enterococcus gallinarum: D59A (73% decrease in ratio kcat/KM for D-Ala-D-Ala substrate, EC3.4.13.B1 activity) [Podmore 2002]; D59S (strong increase in ratio kcat/KM for EC 3.4.17.8 activity, 50% increase in ratio kcat/KM for D-Ala-D-Ala substrate, EC3.4.13.B1 activity) [Podmore 2002]
Names used in Enterococcus gallinarum: VanXYc [Podmore 2002]

Protein in Enterococcus hirae: wild-type strain ATCC 9790, gene pbp5 [Leimanis 2006]
Variants in Enterococcus hirae: K172N/R173N (site-directed mutagenesis, M1 mutant, the mutant enzyme shows altered complementation of the pbp3-deficient mutant strain SL2 compared to the wild-type enzyme, the mutant enzyme shows complementation of the pbp5-deficient mutant strain SL1, overview) [Leimanis 2006]; K199Q (site-directed mutagenesis, M5 mutant, the mutant enzyme shows complementation of the pbp5-deficient mutant strain SL1) [Leimanis 2006]; K199Q/K203Q (site-directed mutagenesis, M2 mutant, the mutant enzyme shows altered complementation of the pbp3-deficient mutant strain SL2 compared to the wild-type enzyme, the mutant enzyme shows complementation of the pbp5-deficient mutant strain SL1, overview) [Leimanis 2006]; K203Q (site-directed mutagenesis, M3 mutant, the mutant enzyme shows altered complementation of the pbp3-deficient mutant strain SL2 compared to the wild-type enzyme, the mutant enzyme shows complementation of the pbp5-deficient mutant strain SL1, overview) [Leimanis 2006]; R173N (site-directed mutagenesis, M4 mutant, the mutant enzyme shows complementation of the pbp5-deficient mutant strain SL1) [Leimanis 2006]; S422A (site-directed mutagenesis, M6 mutant, inactive mutant) [Leimanis 2006]
Cloning in Enterococcus hirae: gene pbp5, expression of wild-type and mutant enzymes in Escherichia coli, complementation of the pbp5-deficient mutant strain SL1 and of the pbp3-deficient strain SL2 by wild-type and mutant enzymes, recombinant strains, overview [Leimanis 2006]
Names used in Enterococcus hirae: PBP5 [Leimanis 2006]; penicillin-binding protein 5 [Leimanis 2006]

Protein in Priestia megaterium KM / ATCC 13632: KM [Diaz-Maurino 1974]
Natural substrates and products in Priestia megaterium KM / ATCC 13632: UDP-N-acetylmuramoyl-L-alanyl-D-gamma-glutamyl-6-carboxy-L-lysyl-D-alanyl-D-alanine + H2O -> ? [Diaz-Maurino 1974]
Substrates and products in Priestia megaterium KM / ATCC 13632: influence of residue preceeding C-terminal D-Ala-D-Ala on rate of hydrolysis [Diaz-Maurino 1974]; Nalpha, Nepsilon-diacetyl L-Lys-D-Ala-Gly + H2O -> Nalpha,Nepsilon-diacetyl-L-Lys-D-Ala + Gly [Diaz-Maurino 1974]; Nalpha,Nepsilon-diacetyl-L-Lys-D-Ala-D-Ala + H2O -> Nalpha,Nepsilon-diacetyl-L-Lys-D-Ala + D-Ala [Diaz-Maurino 1974]; UDP-N-acetylmuramyl-L-Ala-gamma-D-Glu-L-mesodiaminopimelyl-D-Ala-D-Ala + H2O -> UDP-N-acetylmuramyl-L-Ala-gamma-D-Glu-L-mesodiaminopimelyl-D-Ala + D-Ala [Diaz-Maurino 1974]

Protein in Myxococcus xanthus: studied in [Kimura 1999]
Substrates and products in Myxococcus xanthus: Nalpha,Nepsilon-diacetyl-L-Lys-D-Ala-D-Ala + H2O -> Nalpha,Nepsilon-diacetyl-L-Lys-D-Ala + D-Ala [Kimura 1999]
Metals and ions in Myxococcus xanthus: no metalloenzyme [Kimura 1999]
Inhibitors (-) in Myxococcus xanthus: no inhibition by EDTA [Kimura 1999]
Cloning in Myxococcus xanthus: expression in Escherichia coli [Kimura 1999]

Protein in Mammaliicoccus sciuri: strain ATCC 29062 and other strains, e.g. strain SS1 and SS2, overview [Severin 2005]
Natural substrates and products in Mammaliicoccus sciuri: the enzyme is involved in cell wall synthesis, the cell wall forming pentapeptide unit of Staphylococcus sciuri consists of a D-alanine and for glycine residues [Severin 2005]
Localisation in Mammaliicoccus sciuri: cell wall [Severin 2005]
Variants in Mammaliicoccus sciuri: expression of mecA, encoding a penicillin-binding protein, in Staphylocccus aureus confers resistance to beta-lactam and leads to increased growth and cell wall synthesis in presence of high concentratin of antibiotic methicillin, the cell wall synthesized is typical for Staphylcoccus aureus and uses the endogenous precursors, but is eventhough completely dependent on the recombinant enzyme from Staphylcoccus sciuri, overview [Severin 2005]
Names used in Mammaliicoccus sciuri: DD-Carboxypeptidase [Severin 2005]

Protein in Enterococcus faecalis: pbp5 (Q47800) [Maryam Pourhajibaghe 2015]
Subunits in Enterococcus faecalis: x * 148744, calculated from sequence [Maryam Pourhajibaghe 2015]
pI in Enterococcus faecalis: calculated from sequence 5.5 [Maryam Pourhajibaghe 2015]
Crystal structure in Enterococcus faecalis: modeling of structure [Maryam Pourhajibaghe 2015]
Names used in Enterococcus faecalis: PBP5 [Maryam Pourhajibaghe 2015]

Protein in Mycolicibacterium smegmatis: MSMEG_2432 (A0QV34), MSMEG_2433 (A0QV35) [Pandey 2018]
Function in Mycolicibacterium smegmatis: physiological function (deletion of two DD-CPase genes, msmeg_2433 and msmeg_2432, both individually and in combination. The single DD-CPase gene deletions have no significant impact on the mycobacterial physiology. In the double-deletion mutant, the predominance in peptidoglycan cross-link formation is shifted from 3-3 cross-links to 4-3, cell surface glycopeptidolipid expression is reduced, and susceptibility to beta-lactams and antitubercular agents is enhanced. The survival rate of the double mutant within murine macrophages is higher than that of the parent. The complementation with any one of the DD-CPase genes can restore the wild-type phenotype) [Pandey 2018]
Names used in Mycolicibacterium smegmatis: DD-CPase [Pandey 2018]; msmeg_2432 [Pandey 2018]; msmeg_2433 [Pandey 2018]

Protein in Pseudomonas aeruginosa ATCC 15692: dacC (G3XD74) [Smith 2013]
Substrates and products in Pseudomonas aeruginosa ATCC 15692: methyl N-acetylmuramate-L-Ala-gamma-D-Glu-meso-diaminopimelate-D-Ala-D-Ala + H2O -> methyl N-acetylmuramate-L-Ala-gamma-D-Glu-meso-diaminopimelate-D-Ala + D-Ala [Smith 2013]; enzyme displays both D,D-carboxypeptidase and expanded-spectrum beta-lactamase activities [Smith 2013]; Nalpha,Nepsilon-diacetyl-L-Lys-D-Ala-D-Ala + H2O -> Nalpha,Nepsilon-diacetyl-L-Lys-D-Ala + D-Ala [Smith 2013]

References:
[Joris 1983] Joris, B.; van Beeumen, J.; Casagrande, F.; Gerday, C.; Frere, J.M.; Ghuysen, J.M. The complete amino acid sequence of the Zn2+-containing D-alanyl-D-alanine-cleaving carboxypeptidase of streptomyces albus G (1983), Eur. J. Biochem., 130, 53-69.
[Dideberg 1982] Dideberg, O.; Charlier, P.; Dive, G.; Joris, B.; Frere, J.M.; Ghuysen, J.M. Structure of a Zn2+-containing D-alanyl-D-alanine-cleaving carboxypeptidase at 2.5 A resolution (1982), Nature, 299, 469-470.
[DeCoen 1981] DeCoen, J.L.; Lamotte-Brasseur, J.; Ghuysen, J.M.; Frere, J.M.; Perkins, H.R. Conformational analysis of peptide substrates and inhibitors of the Zn2+ G and serine R61 D-alanyl-D-alanine peptidases (1981), Eur. J. Biochem., 121, 221-232.
[Kimura 1999] Kimura, Y.; Takashima, Y.; Tokumasu, Y.; Sato, M. Molecular cloning, sequence analysis, and characterization of a penicillin-resistant DD-carboxypeptidase of Myxococcus xanthus (1999), J. Bacteriol., 181, 4696-4699.
[Kelly 1995] Kelly, J.A.; Kuzin, A.P. The refined crystallographic structure of a DD-peptidase penicillin-target enzyme at 1.6 A resolution (1995), J. Mol. Biol., 254, 223-236.
[Labischinski 1984] Labischinski, H.; Giesbrecht, P.; Fischer, E.; Barnickel, G.; Bradaczeck, H.; Frere, J.M.; Houssier, C.; Charlier, P.; Dideberg, O.; Ghuysen, J.M. Study of the Zn-containing DD-carboxypeptidase of Streptomyces albus G by small-angle X-ray scattering in solution (1984), Eur. J. Biochem., 138, 83-87.
[Dideberg 1980] Dideberg, O.; Charlier, P.; Dupont, L.; Vermeire, M.; Frere, J.M.; Ghuysen, J.M. The 4.5 A resolution structure analysis of the exocellular DD-carboxypeptidase of Streptomyces albus G (1980), FEBS Lett., 117, 212-214.
[Ghuysen 1970] Ghuysen, J.M.; Leyh-Bouille, M.; Bonaly, R.; Nieto, M.; Perkins, H.R.; Schleifer, K.H.; Kandler, O. Isolation of DD carboxypeptidase from Streptomyces albus G culture filtrates (1970), Biochemistry, 9, 2955-2960.
[Leyh-Bouille 1970] Leyh-Bouille, M.; Ghuysen, J.M.; Nieto, M.; Perkins, H.R.; Schleifer, K.H.; Kandler, O. On the Streptomyces albus G DD carboxypeptidase mechanism of action of penicillin, vancomycin, and ristocetin (1970), Biochemistry, 9, 2971-2975.
[Nieto 1973] Nieto, M.; Perkins, H.R.; Leyh-Bouille, M.; Frere, J.M.; Ghuysen, J.M. Peptide inhibitors of Streptomyces DD-carboxypeptidases (1973), Biochem. J., 131, 163-171.
[Umbreit 1973] Umbreit, J.N.; Strominger, J.L. D-Alanine carboxypeptidase from Bacillus subtilis membranes. I. Purification and characterization (1973), J. Biol. Chem., 248, 6759-6766.
[Diaz-Maurino 1974] Diaz-Maurino, T.; Nieto, M.; Perkins, H.R. Membrane-bound DD-carboxypeptidases from Bacillus megaterium KM (1974), Biochem. J., 134, 391-402.
[Podmore 2002] Podmore, A.H.B.; Reynolds, P.E. Purification and characterization of VanXYc, a D,D-dipeptidase/D,D-carboxypeptidase in vancomycin-resisitant Enterococcus gallinarium BM4174 (2002), Eur. J. Biochem., 269, 2740-2746.
[Severin 2005] Severin, A.; Wu, S.W.; Tabei, K.; Tomasz, A. High-level beta-lactam resistance and cell wall synthesis catalyzed by the mecA homologue of Staphylococcus sciuri introduced into Staphylococcus aureus (2005), J. Bacteriol., 187, 6651-6658.
[Adediran 2006] Adediran, S.A.; Kumar, I.; Pratt, R.F. Deacylation transition states of a bacterial DD-peptidase (2006), Biochemistry, 45, 13074-13082.
[Josephine 2006] Josephine, H.R.; Charlier, P.; Davies, C.; Nicholas, R.A.; Pratt, R.F. Reactivity of penicillin-binding proteins with peptidoglycan-mimetic beta-lactams: whats wrong with these enzymes? (2006), Biochemistry, 45, 15873-15883.
[Zhang 2007] Zhang, W.; Shi, Q.; Meroueh, S.O.; Vakulenko, S.B.; Mobashery, S. Catalytic mechanism of penicillin-binding protein 5 of Escherichia coli (2007), Biochemistry, 46, 10113-10121.
[Leimanis 2006] Leimanis, S.; Hoyez, N.; Hubert, S.; Laschet, M.; Sauvage, E.; Brasseur, R.; Coyette, J. PBP5 complementation of a PBP3 deficiency in Enterococcus hirae (2006), J. Bacteriol., 188, 6298-6307.
[Priyadarshini 2007] Priyadarshini, R.; de Pedro, M.A.; Young, K.D. Role of peptidoglycan amidases in the development and morphology of the division septum in Escherichia coli (2007), J. Bacteriol., 189, 5334-5347.
[Varma 2007] Varma, A.; de Pedro, M.A.; Young, K.D. FtsZ directs a second mode of peptidoglycan synthesis in Escherichia coli (2007), J. Bacteriol., 189, 5692-5704.
[Cremniter 2006] Cremniter, J.; Mainardi, J.; Josseaume, N.; Quincampoix, J.; Dubost, L.; Hugonnet, J.; Marie, A.; Gutmann, L.; Rice, L.B.; Arthur, M. Novel mechanism of resistance to glycopeptide antibiotics in Enterococcus faecium (2006), J. Biol. Chem., 281, 32254-32262.
[Smith 2013] Smith, J.D.; Kumarasiri, M.; Zhang, W.; Hesek, D.; Lee, M.; Toth, M.; Vakulenko, S.; Fisher, J.F.; Mobashery, S.; Chen, Y. Structural analysis of the role of Pseudomonas aeruginosa penicillin-binding protein 5 in beta-lactam resistance (2013), Antimicrob. Agents Chemother., 57, 3137-3146.
[Montealegre 2017] Montealegre, M.C.; Roh, J.H.; Rae, M.; Davlieva, M.G.; Singh, K.V.; Shamoo, Y.; Murray, B.E. Differential penicillin-binding protein 5 (PBP5) levels in the Enterococcus faecium clades with different levels of ampicillin resistance (2017), Antimicrob. Agents Chemother., 61, e02034 .
[Maryam Pourhajibaghe 2015] Maryam Pourhajibaghe, M.P.; Yazdi, M.; Bahador, A. In silico analysis of penicillin-binding protein 5 as an inhibitory target of beta-lactam antibiotics in Enterococcus faecalis (2015), Der Pharma Chem., 7, 301-306 .
[Pandey 2018] Pandey, S.; Pal, S.; N, G.; Bansal, A.; Mallick, S.; Ghosh, A. Two DD-carboxypeptidases from Mycobacterium smegmatis affect cell surface properties through regulation of peptidoglycan cross-linking and glycopeptidolipids (2018), J. Bacteriol., 200, e00760 .
[Belhaj 2016] Belhaj, M.; Boutiba-Ben Boubaker, I.; Slim, A. Penicillin-binding protein 5 sequence alteration and levels of plp5 mRNA expression in clinical isolates of Enterococcus faecium with different levels of ampicillin resistance (2016), Microb. Drug Resist., 22, 202-210 .